FLJ00404: pathway-derived functional interactions
Reactome functional interaction network. Organism: Homo sapiens.

FLJ00404 acts on [activation, same complex, shared input] GNGT1.
FLJ00404 acts on [activation] GNAI1, HRAS.
FLJ00404 is acted on by [activation] GRK2, PPARA.
FLJ00404 is functionally linked, without direction, to [same complex, same reaction] ADRB2, CHRM1, MAP2K1.
FLJ00404 is functionally linked, without direction, to [same complex, shared input] ADRA1B, AGTR2, AP2M1, CCR3, CCR5, CDK4, CXCR4, GNAQ, GNAS, HCK, HEL-S-105, HTR2C, MAP2K2, NHERF1, P2RY2, PRKAR1A, PRKAR2A, PRKAR2B, PTGER1, RAF1.
FLJ00404 is functionally linked, without direction, to [same complex] MAPK3.
FLJ00404 is functionally linked, without direction, to [shared input] CF, TUB.